Pathway figure: Map of pacidamycin gene cluster and proposed biosynthetic pathway
Paper: Identification of the biosynthetic gene cluster for the pacidamycin group of peptidyl nucleoside antibiotics. Wenjun Zhang, et al. Proc Natl Acad Sci U S A. 2010 Sep 28;107(39):16828-16833. PMC2947877, F2

Caption: Map of pacidamycin gene cluster and proposed biosynthetic pathway. (A) Organization of pac genes. (B) Proposed pathway for pacidamycin biosynthesis. Domain notation: T, thiolation; A, adenylation; C, condensation; TE, thioesterase.
